NAD(+) biosynthesis in Pectobacterium atrosepticum (strain SCRI 1043 / ATCC BAA-672) (Erwinia carotovora subsp. atroseptica)

Class: Cofactor biosynthesis

Sub-pathway: nicotinate D-ribonucleotide from nicotinate
Step 1 of 1: Nicotinate phosphoribosyltransferase, gene pncB (ECA2540), UniProt Q6D454, EC 6.3.4.21
  5-phospho-alpha-D-ribose 1-diphosphate + nicotinate + ATP + H2O = nicotinate beta-D-ribonucleotide + ADP + phosphate + diphosphate [RHEA:36163]
  Evidence for the pathway: by sequence model

Sub-pathway: deamido-NAD(+) from nicotinate D-ribonucleotide
Step 1 of 1: Probable nicotinate-nucleotide adenylyltransferase, gene nadD (ECA1306), UniProt Q6D7L9, EC 2.7.7.18
  nicotinate beta-D-ribonucleotide + ATP + H(+) = deamido-NAD(+) + diphosphate [RHEA:22860]
  Evidence for the pathway: by sequence model

Sub-pathway: NAD(+) from deamido-NAD(+) (ammonia route)
Step 1 of 1: NH(3)-dependent NAD(+) synthetase, gene nadE (ECA2412), UniProt Q6D4H8, EC 6.3.1.5
  deamido-NAD(+) + NH4(+) + ATP = AMP + diphosphate + NAD(+) + H(+) [RHEA:21188]
  Evidence for the pathway: by sequence model

Sub-pathway: quinolinate from iminoaspartate
Step 1 of 1: Quinolinate synthase, gene nadA (ECA1378), UniProt Q6D7E7, EC 2.5.1.72
  iminosuccinate + dihydroxyacetone phosphate => quinolinate + phosphate + 2 H2O + H(+) [RHEA:25888]
  Cofactors: [4Fe-4S] cluster
  Location: Cytoplasm
  Function: Catalyzes the condensation of iminoaspartate with dihydroxyacetone phosphate to form quinolinate.
  Evidence for the pathway: by sequence model
